# BIM 23627
Type: peptide

Targets:
- SST1 receptor [SSTR1] (antagonist; pIC50 5.6; human; PMID 11897676)
- SST2 receptor [SSTR2] (antagonist, selective; pIC50 8.2; human; PMID 11897676)
- SST3 receptor [SSTR3] (antagonist; pIC50 7.4; human; PMID 11897676)
- SST4 receptor [SSTR4] (antagonist; pIC50 6.4; human; PMID 11897676)
- SST5 receptor [SSTR5] (antagonist, selective; pIC50 7.1; human; PMID 11897676)